Candidate Homo sapiens genes, from OCR of the figure and alias matching: PEMT, ALDH1A3, ALDH3A1, ALDH2, CEPT1, PISD, LCAT, LPCAT3, HNMT, PLA2G4B, MAOA, HDC, DDC, PNPLA6, LYPLA1, CARNMT1, CNDP2, HAL, CNDP1, UROC1, AMDHD1, FTCD, GPCPD1, PLA2G4E, PLA2G2D, PLA2G4F, PLA2G4A, PLA2G2F, PLA2G5, PLA2G10, PLA2G12B, PLA2G4C

Caption: Comparison of pathway XML files in Cytoscape to the same pathways in KEGGA. A schematic of histidine metabolism pathway. All nodes in the original Cytoscape display show one single gene, including the ALDH3A1 node. The ALDH3A1 node from KEGG actually contains four genes: ALDH3A1, ALDH1A3, ALDH3B1, and ALDH3B2. B. A schematic of glycerophosphocholine metabolism pathway (part). The PLA2G4B node contains 21 genes, despite only showing one in KEGG.
Paper: FunHoP: Enhanced Visualization and Analysis of Functionally Homologous Proteins in Complex Metabolic Networks. Kjersti Rise, et al. Genomics Proteomics Bioinformatics. 2021 Oct;19(5):848-859. PMC9170767, F1
Pathway figure: FunHoP: Enhanced Visualization and Analysis of Functionally Homologous Proteins in Complex Metabolic Networks
